EC 2.7.8.6: undecaprenyl-phosphate galactose phosphotransferase (BRENDA)
MetaCyc pathways: Porphyromonas gingivalis O-LPS antigen biosynthesis; Salmonella enterica serotype O:2 O antigen biosynthesis; Salmonella enterica serotype O:3,10 O antigen biosynthesis; Salmonella enterica serotype O:4 O antigen biosynthesis (group B1); Salmonella enterica serotype O:8 O antigen biosynthesis; Salmonella enterica serotype O:9 O antigen biosynthesis; Salmonella enterica serotype O:9,46 O antigen biosynthesis; Salmonella enterica serotype O:9,46,27 O antigen biosynthesis; succinoglycan biosynthesis; teichuronic acid biosynthesis (B. subtilis 168)

Protein:
- Salmonella newington, Citrobacter sp., Citrobacter sp. 139, Salmonella enterica, Aeromonas hydrophila, Aeromonas hydrophila AH-3 [Wright 1967, Osborn 1968, Patel 2010, Patel 2012, Merino 2011]
- LT-2, mutant strain G30; Salmonella enterica subsp. enterica serovar Typhimurium [Osborn 1968]
- wsaP (Q7BG44) (wsaP (Q7BG44): NRS 2004/3a); Geobacillus stearothermophilus, Geobacillus stearothermophilus NRS 2004/3a [Steiner 2007]

Natural substrates and products:
- initiation step in S-layer glycoprotein glycan biosynthesis; Geobacillus stearothermophilus, Geobacillus stearothermophilus NRS 2004/3a [Steiner 2007]

Substrates and products:
- K30 antigen biosynthesis by full-length enzyme and N-terminal truncated version, membrane fraction; Geobacillus stearothermophilus, Geobacillus stearothermophilus NRS 2004/3a [Steiner 2007]
- minimal activity is detected with the shorter polyisoprenyl phosphates like C10-P, C15-P, C20-P and C35-P at 0.28, 0.91, 1 and 1.8% of C55-undecaprenyl phosphate activity, respectively. C50-phosphate, however, results in 49.53% activity of C55-phosphate; Salmonella enterica [Patel 2012]
- the enzyme is unable to transfer N-acetyl-D-glucosamine from UDP-N-acetylglucosamine to undecaprenyl phosphate; Aeromonas hydrophila, Aeromonas hydrophila AH-3 [Merino 2011]
- UDP-alpha-D-galactose + undecaprenyl phosphate -> UMP + alpha-D-galactosyl-diphosphoundecaprenol; Salmonella enterica, Aeromonas hydrophila, Aeromonas hydrophila AH-3 [Patel 2010, Merino 2011]
- UDP-alpha-D-galactose + undecaprenyl phosphate -> UMP + alpha-D-galactosyl-diphosphoundecaprenol (specific activity with C55-undecaprenyl phosphate); Salmonella enterica [Patel 2012]
- UDP-D-galactose + antigen carrier lipid-phosphate -> UMP + galactose-diphosphate antigen carrier lipid (product: polyisoprenoid structure linked to sugars by a diphosphate bridge); Salmonella newington [Wright 1967]
- UDP-D-galactose + phosphoryl-polyprenol -> galactosyl-diphospho-polyprenol + CMP (glycosyltransferase activity within C-terminus of WsaP, in vitro assay: 1 h, 37°C, pH 8.5, 1 mM EDTA, 10 mM MgCl2, membrane fraction; product: analyses by thin-layer chromatography); Geobacillus stearothermophilus, Geobacillus stearothermophilus NRS 2004/3a [Steiner 2007]
- UDP-D-N-acetylhexosamine + undecaprenyl phosphate -> UMP + N-acetyl hexosaminyl-diphosphoundecaprenol; Aeromonas hydrophila, Aeromonas hydrophila AH-3 [Merino 2011]
- UDP-galactose + phosphoryl-polyprenol -> UMP + alpha-D-galactosyl-diphosphopolyprenol; Geobacillus stearothermophilus, Geobacillus stearothermophilus NRS 2004/3a [Steiner 2007]
- UDP-N-acetyl-D-galactosamine + undecaprenyl phosphate -> UMP + N-acetyl-D-galactosaminyl-diphosphoundecaprenol; Aeromonas hydrophila, Aeromonas hydrophila AH-3 [Merino 2011]
- UDPgalactose + phospholipid <=> UMP + galactose-1-diphospho-lipid; Citrobacter sp., Citrobacter sp. 139 [Osborn 1968]
- UDPgalactose + phospholipid <=> UMP + galactose-1-diphospho-lipid (equilibrium constant 0.5); Salmonella enterica subsp. enterica serovar Typhimurium [Osborn 1968]

Metals and ions:
- Mg2+ (without adding MgCl2, no activity can be detected. Activity is optimal at 25 mM); Salmonella enterica [Patel 2012]

Inhibitors (-):
- CHAPS (62.4% relative activity at 0.5 mM); Salmonella enterica [Patel 2012]
- CMP (1 mM: 1% inhibition); Salmonella enterica subsp. enterica serovar Typhimurium [Osborn 1968]
- dUMP (0.13 mM: 48% inhibition, 0.37 mM: 78% inhibition, 1 mM: 87% inhibition); Salmonella enterica subsp. enterica serovar Typhimurium [Osborn 1968]
- GMP (1 mM: 5% inhibition); Salmonella enterica subsp. enterica serovar Typhimurium [Osborn 1968]
- KCl (KCl inhibits the enzyme domain activity, particularly at concentrations higher than 200 mM salt that result in more than 50% inhibition); Salmonella enterica [Patel 2012]
- Mg2+ (no activity at 150 mM); Salmonella enterica [Patel 2012]
- n-dodecyl-beta-D-maltoside (81.5% relative activity at 0.5 mM); Salmonella enterica [Patel 2012]
- NaCl (NaCl inhibits the enzyme domain activity, particularly at concentrations higher than 200 mM salt that result in more than 50% inhibition); Salmonella enterica [Patel 2012]
- octylglucoside (65.5% relative activity at 0.5 mM); Salmonella enterica [Patel 2012]
- TMP (1.1 mM: 12% inhibition); Salmonella enterica subsp. enterica serovar Typhimurium [Osborn 1968]
- UDP (0.12 mM: no inhibition, 1 mM: 40% inhibition); Salmonella enterica subsp. enterica serovar Typhimurium [Osborn 1968]
- UMP (0.04 mM: 56% inhibition, 0.1 mM: 76% inhibition, 0.4 mM: 93% inhibition); Salmonella enterica subsp. enterica serovar Typhimurium [Osborn 1968]
- UTP (0.11 mM: 5% inhibition, 1 mM: 49% inhibition); Salmonella enterica subsp. enterica serovar Typhimurium [Osborn 1968]

KM:
- 0.00055 mM for UDP-alpha-D-galactose (in 50 mM Tris-HCl (pH 8.5), 25 mM MgCl2, 1% (w/v) CHAPS, at 37°C); Salmonella enterica [Patel 2012]
- 0.0785 mM for undecaprenyl phosphate (in 50 mM Tris-HCl (pH 8.5), 25 mM MgCl2, 1% (w/v) CHAPS, at 37°C); Salmonella enterica [Patel 2012]

Localisation:
- no inclusion bodies; Geobacillus stearothermophilus [Steiner 2007]
- cell envelope; Salmonella enterica subsp. enterica serovar Typhimurium, Citrobacter sp. [Osborn 1968]
- membrane; Geobacillus stearothermophilus, Salmonella enterica, Aeromonas hydrophila [Steiner 2007, Patel 2010, Patel 2012, Merino 2011]
- membrane (membrane fraction, differential centrifugation, Western blot); Geobacillus stearothermophilus [Steiner 2007]

Variants:
- D446A (the mutant shows decreased activity compared to the wild type); Salmonella enterica [Patel 2010]
- G393A (the mutant shows increased activity compared to the wild type); Salmonella enterica [Patel 2010]

Subunits:
- x * 29000, His6-tagged catalytic domain, SDS-PAGE; Salmonella enterica [Patel 2012]

Molecular weight:
- 29000 Da (x * 29000, His6-tagged catalytic domain, SDS-PAGE); Salmonella enterica [Patel 2012]
- 36500 Da (theoretical and apparent for hexa-His-tagged C-terminal part (aa168-417), SDS-PAGE); Geobacillus stearothermophilus [Steiner 2007]
- 41800 Da (hexa-His-tagged full-length enzyme, SDS-PAGE/Western blot); Geobacillus stearothermophilus [Steiner 2007]
- 56800 Da (SDS-PAGE); Geobacillus stearothermophilus [Steiner 2007]
- 56800 Da (theoretical for hexa-His-tagged full-length enzyme); Geobacillus stearothermophilus [Steiner 2007]
- 72870 Da (theoretical for full-length with N-terminal horseradish peroxide-thioredoxin-tag and C-terminal hexa-His-tag, apparent weight slightly less in SDS-PAGE); Geobacillus stearothermophilus [Steiner 2007]

pH optimum:
- 8.5; Salmonella enterica [Patel 2012]

pH range:
- 7-9; Salmonella enterica [Patel 2012]

Storage:
- -18°C, stable for at least 1 month; Salmonella enterica subsp. enterica serovar Typhimurium, Citrobacter sp. [Osborn 1968]

Organic solvents:
- Triton X-100 (3.5% relative activity at 1 mM); Salmonella enterica [Patel 2012]

Cloning:
- expressed in Escherichia coli BL21(lambdaDE3) cells; Aeromonas hydrophila [Merino 2011]
- expressed in Escherichia coli TOP10 and BL21(DE3) Star cells, and in Salmonella enterica serovar Typhimurium; Geobacillus stearothermophilus [Steiner 2007]
- expressed in Salmonella typhimurium strain MSS2; Salmonella enterica [Patel 2010]
- from genomic DNA, (i) in pET28a for inducible expression of entire coding sequence or C-terminal part with N-terminal hexa-His-tag and subcellular localisation in Escherichia coli BL21(DE3) Star, (ii) in pBAD-DEST49: for inducible expression with N-terminal horseradish peroxide-thioredoxin-tag and C-terminal hexa-His-tag in Escherichia coli TOP10, (iii) in pBluescript II SK(+): for complementation studies with full-length WsaP, C-terminal part (aa168-417), N-terminal part (aa1-314) or a mutant lacking the transmembrane domains (aa311-471) in Escherichia coli strain CWG466 and Salmonella enterica strain MSS2; Geobacillus stearothermophilus [Steiner 2007]
- the His6-tagged catalytic domain is expressed in Escherichia coli BL21(DE3) and C43(DE3) cells; Salmonella enterica [Patel 2012]

Purification:
- from Escherichia coli BL21(DE3) Star and TOP10 membrane preparations, nickel affinity chromatography (batch method), in presence of 0.1 mM lauryldimethylamine N-oxide; Geobacillus stearothermophilus [Steiner 2007]
- His-Select nickel affinity gel column chromatography; Geobacillus stearothermophilus [Steiner 2007]
- Ni-NTA column chromatography; Aeromonas hydrophila [Merino 2011]
- Ni2+-bound chelating Sepharose column chromatography, and gel filtration; Salmonella enterica [Patel 2012]

Names used:
- UDP-Gal polyprenol-P transferase; Aeromonas hydrophila [Merino 2011]
- UDP-Gal: phosphoryl-polyprenol Gal-1-phosphate transferase; Geobacillus stearothermophilus [Steiner 2007]
- UDP-Gal:phosphoryl-polyprenol Gal-1-phosphate transferase; Geobacillus stearothermophilus [Steiner 2007]
- UDP-galactose:Und-P galactose-1-phosphate transferase; Salmonella enterica [Patel 2012]
- UDP-HexNAc:polyprenol-P GalNAc-1-P transferase; Aeromonas hydrophila [Merino 2011]
- WbaP; Salmonella enterica, Aeromonas hydrophila [Patel 2010, Patel 2012, Merino 2011]
- WbaPCT (only the WbaP C-terminus (WbaPCT), from phenylalanine-258 (F258) to tyrosine-476 (Y476), is required for transferase activity); Salmonella enterica [Patel 2010]
- WecP; Aeromonas hydrophila [Merino 2011]
- WsaP; Geobacillus stearothermophilus [Steiner 2007]
- WsaP (the enzyme transfers in vitro a galactose-1-phosphate from UDP-galactose to endogenous phosphoryl-polyprenol); Geobacillus stearothermophilus [Steiner 2007]

References:
[Wright 1967] Wright, A.; Dankert, M.; Fennessy, P.; Robbins, P.W. Characterization of a polyisoprenoid compound functional in O-antigen biosynthesis (1967), Proc. Natl. Acad. Sci. USA, 57, 1798-1803.
[Osborn 1968] Osborn, M.J.; Tze-Yuen,R. Biosynthesis of bacterial lipopolysaccharide. VII. Enzymatic formation of the first intermediate in biosynthesis of the O-antigen of Salmonella typhimurium (1968), J. Biol. Chem., 243, 5145-5152.
[Steiner 2007] Steiner, K.; Novotny, R.; Patel, K.; Vinogradov, E.; Whitfield, C.; Valvano, M.A.; Messner, P.; Schaeffer, C. Functional characterization of the initiation enzyme of S-layer glycoprotein glycan biosynthesis in Geobacillus stearothermophilus NRS 2004/3a (2007), J. Bacteriol., 189, 2590-2598.
[Patel 2010] Patel, K.; Furlong, S.; Valvano, M. Functional analysis of the C-terminal domain of the WbaP protein that mediates initiation of O antigen synthesis in Salmonella enterica (2010), Glycobiology, 20, 1389-1401.
[Patel 2012] Patel, K.; Ciepichal, E.; Swiezewska, E.; Valvano, M. The C-terminal domain of the Salmonella enterica WbaP (UDP-galactose:Und-P galactose-1-phosphate transferase) is sufficient for catalytic activity and specificity for undecaprenyl monophosphate (2012), Glycobiology, 22, 116-122.
[Merino 2011] Merino, S.; Jimenez, N.; Molero, R.; Bouamama, L.; Regué, M.; Tomas, J.M. A UDP-HexNAc:polyprenol-P GalNAc-1-P transferase (WecP) representing a new subgroup of the enzyme family (2011), J. Bacteriol., 193, 1943-1952.